Myosin light chain phosphate (cpd12412) in ModelSEED biochemistry

formula C4H5N2O6PR2, charge -2, mass 211.0; SMILES *NC(=O)[C@H](COP(=O)([O-])[O-])NC(*)=O

Synonyms: CPD-8563; Myosin light-chain phosphate; a [myosin light-chain]-O-phospho-L-serine; myosin light-chain phosphate

KEGG C03875; MetaCyc CPD-8563

Formed in:
- ATP + Myosin light chain <=> ADP + H+ + Myosin light chain phosphate (rxn06325, EC 2.7.11.18)
Consumed in:
- H2O + Myosin light chain phosphate <=> Phosphate + Myosin light chain (rxn06326, EC 3.1.3.53)